MNXR194613: reaction in the MetaNetX namespace

Reaction: 2 oxidized [2Fe-2S]-[ferredoxin] (MNXM1089881) + 1-acyl-2-(9Z,12Z,15Z-octadecatrienoyl)-3-[alpha-D-galactosyl-(1->6)-beta-D-galactosyl]-sn-glycerol (MNXM327591) + 2 H2O (WATER) = 2 reduced [2Fe-2S]-[ferredoxin] (MNXM1089882) + 1-acyl-2-(9Z,12Z-octadecadienoyl)-3-[alpha-D-galactosyl-(1->6)-beta-D-galactosyl]-sn-glycerol (MNXM1133513) + O2 (MNXM735438)
Not balanced or not checked.
Compounds:
- oxidized [2Fe-2S]-[ferredoxin] (MNXM1089881; rheaG:10000)
- 1-acyl-2-(9Z,12Z,15Z-octadecatrienoyl)-3-[alpha-D-galactosyl-(1->6)-beta-D-galactosyl]-sn-glycerol (MNXM327591; chebi:167129), C34H55O15*, charge 0, SMILES [*]C(=O)OC[C@H](CO[C@@H]1O[C@H](CO[C@H]2O[C@H](CO)[C@H](O)[C@H](O)[C@H]2O)[C@H](O)[C@H](O)[C@H]1O)OC(=O)CCCCCCC/C=C\C/C=C\C/C=C\CC
- H2O (WATER; mnx:WATER), H2O, charge 0, SMILES [H]O[H]
- reduced [2Fe-2S]-[ferredoxin] (MNXM1089882; rheaG:10001)
- 1-acyl-2-(9Z,12Z-octadecadienoyl)-3-[alpha-D-galactosyl-(1->6)-beta-D-galactosyl]-sn-glycerol (MNXM1133513; chebi:167149), C34H57O15*, charge 0, SMILES [*]C(=O)OC[C@H](CO[C@@H]1O[C@H](CO[C@H]2O[C@H](CO)[C@H](O)[C@H](O)[C@H]2O)[C@H](O)[C@H](O)[C@H]1O)OC(=O)CCCCCCC/C=C\C/C=C\CCCCC
- O2 (MNXM735438; chebi:15379), O2, charge 0, SMILES O=O

The same reaction in each source database:
- Rhea 66512: 1-acyl-2-(9Z,12Z-octadecadienoyl)-3-[alpha-D-galactosyl-(1->6)-beta-D-galactosyl]-sn-glycerol + 2 reduced [2Fe-2S]-[ferredoxin] + O2 + 2 H(+) = 1-acyl-2-(9Z,12Z,15Z-octadecatrienoyl)-3-[alpha-D-galactosyl-(1->6)-beta-D-galactosyl]-sn-glycerol + 2 oxidized [2Fe-2S]-[ferredoxin] + 2 H2O
